GEA 3162
Rattus norvegicus, Comparative Toxicogenomics Database, MeSH C082874

Effects on cell and tissue processes:
- GEA 3162 results in decreased regulation of blood pressure, in Arteries (PMID 8968551)
- GEA 3162 results in increased regulation of heart rate, in Heart (PMID 8968551)
